Enzyme: Gsk3b
Species: Rattus norvegicus
Database: iPTMnet
Note: the organism is that of the substrates

Substrates (phosphorylation sites) (4):
- Dlg4 (discs large MAGUK scaffold protein 4): T19 (RLIMS-P); PMID 23864697
- Dpysl3 (dihydropyrimidinase-like 3): S518 (SIGNOR); S522 (SIGNOR); T509 (SIGNOR); T514 (SIGNOR); PMID 16611631
- Ccnd1 (cyclin D1): T286 (RLIMS-P); PMID 10910956
- Dpysl2 (dihydropyrimidinase-like 2): S518 (SIGNOR); T514 (SIGNOR); PMID 15652488
